Data on one enzyme class from the literature (BRENDA)
Reaction: geranylgeranyl diphosphate + H2O = (13E)-labda-7,13-dien-15-ol + diphosphate

Mafu, S.; Hillwig, M.; Peters, R. A novel labda-7,13E-dien-15-ol-producing bifunctional diterpene synthase from Selaginella moellendorffii (2011), ChemBioChem, 12, 1984-1987.
Organisms: Selaginella moellendorffii
Substrates and products: geranylgeranyl diphosphate + H2O -> (13E)-labda-7,13-dien-15-ol + diphosphate
Cloning: expressed in Escherichia coli C41 cells
Purification: Ni-NTA resin column chromatography

Enzyme: EC 3.1.7.10: (13E)-labda-7,13-dien-15-ol synthase.
Class: Hydrolases > Acting on ester bonds > Diphosphoric-monoester hydrolases
Synonyms: CPSKSL1, labda-7,13E-dien-15-ol-producing bifunctional diterpene synthase
Mafu 2011, Protein: SELMODRAFT_120716 (G1DGI7)
Mafu 2011, Names used: CPSKSL1; labda-7,13E-dien-15-ol-producing bifunctional diterpene synthase